Metabolic processes of Rhodococcus sp
Remodulation of central carbon metabolic pathway in response to arsenite exposure in Rhodococcus sp. strain NAU‐1. Raina Jain, et al. Microb Biotechnol. 2012 Nov;5(6):764-772. PMC3815897, F4

Metabolic processes of Rhodococcus sp. strain NAU‐1 in the presence of AsIII. Complete ovals around enzyme names indicate the enzymes which are induced in the presence of arsenite. Dashed ovals around enzyme names indicate repressed enzymes in the presence of arsenite.
